MNXR147411: (3R)-3-hydroxyacyl-CoA:NADP+ oxidoreductase

Reaction: NADP(+) + (3R)-3-Hydroxyacyl-CoA = 3-Oxoacyl-CoA + NADPH
Not balanced or not checked.
Compounds:
- NADP(+) (MNXM5; chebi:58349), C21H25N7O17P3, charge -3, SMILES NC(=O)C1=CC=C[N+]([C@@H]2O[C@H](COP(=O)([O-])OP(=O)([O-])OC[C@H]3O[C@@H](N4C=NC5=C4N=CN=C5N)[C@H](OP(=O)([O-])[O-])[C@@H]3O)[C@@H](O)[C@H]2O)=C1
- (3R)-3-Hydroxyacyl-CoA (MNXM731621; keggC:C01086), C24H39N7O18P3S*, charge 0, SMILES [*][C@@H](O)CC(=O)SCCNC(=O)CCNC(=O)[C@H](O)C(C)(C)COP(=O)(O)OP(=O)(O)OC[C@H]1O[C@@H](N2C=NC3=C2N=CN=C3N)[C@H](O)[C@@H]1OP(=O)(O)O
- 3-Oxoacyl-CoA (MNXM728005; keggC:C00264), C24H37N7O18P3S*, charge 0, SMILES [*]C(=O)CC(=O)SCCNC(=O)CCNC(=O)[C@H](O)C(C)(C)COP(=O)(O)OP(=O)(O)OC[C@H]1O[C@@H](N2C=NC3=C2N=CN=C3N)[C@H](O)[C@@H]1OP(=O)(O)O
- NADPH (MNXM738702; chebi:57783), C21H26N7O17P3, charge -4, SMILES NC(=O)C1=CN([C@@H]2O[C@H](COP(=O)([O-])OP(=O)([O-])OC[C@H]3O[C@@H](N4C=NC5=C4N=CN=C5N)[C@H](OP(=O)([O-])[O-])[C@@H]3O)[C@@H](O)[C@H]2O)C=CC1
EC numbers: 1.1.1.36 (acetoacetyl-CoA reductase)

The same reaction in each source database:
- KEGG R01779 ((3R)-3-hydroxyacyl-CoA:NADP+ oxidoreductase): (3R)-3-Hydroxyacyl-CoA + NADP+ <=> 3-Oxoacyl-CoA + NADPH + H+
